Phenylisopropyladenosine
Mesocricetus auratus, Comparative Toxicogenomics Database, MeSH D010660

Effects on cell and tissue processes:
- Phenylisopropyladenosine inhibits the reaction [ADA results in increased lipid catabolic process], in Adipocytes (PMID 7910434)
